Regulon: NRG1 regulon (part 4 of 4)
Species: Candida albicans SC5314
Database: YEASTRACT+
Systematic name: C7_04230W_A
Product: Nrg1p
Targets: 6044 genes: 4 with DNA binding evidence, 6044 with expression evidence, 4 with both
Sign: positive means that the factor raises the gene's expression

C3_02790W_A, NSG2, C3_02840W_A, C3_02850C_A, C3_02870C_A, C3_02890C_A, C3_02900W_A, C3_02910W_A, C3_02920W_A, WSS1, C3_02980C_A, C3_02990C_A, C3_03000W_A, BET5, C3_03070W_A, C3_03080W_A, C3_03100C_A, C3_03110W_A, C3_03150W_A, C3_03160C_A, C3_03190C_A, C3_03200C_A, C3_03210W_A, C3_03230C_A, DNF1,
C3_03260W_A, C3_03270W_A, MSL5, C3_03310C_A, C3_03330C_A, C3_03340C_A, C3_03370C_A, C3_03380W_A, C3_03410C_A, C3_03430C_A, C3_03440C_A, C3_03460C_A, C3_03470W_A, C3_03510C_A, C3_03530W_A, C3_03540W_A, C3_03560W_A, C3_03570C_A, PHB12, C3_03680W_A, C3_03690W_A, C3_03760W_A, C3_03770C_A, C3_03780W_A, C3_03820C_A,
C3_03830W_A, C3_03840C_A, C3_03860W_A, C3_03920W_A, C3_03930W_A, QCR6, C3_04100W_A, C3_04120C_A, C3_04130W_A, C3_04170W_A, C3_04190W_A, C3_04230W_A, C3_04260W_A, C3_04310C_A, C3_04330C_A, C3_04350C_A, C3_04360W_A, C3_04370C_A, C3_04410C_A, C3_04420W_A, C3_04440C_A, C3_04460W_A, C3_04510W_A, C3_04540C_A, C3_04620C_A,
C3_04630W_A, C3_04650W_A, C3_04700W_A, C3_04720C_A, C3_04740C_A, C3_04750W_A, C3_04780C_A, C3_04790W_A, C3_04800C_A, C3_04840C_A, C3_04870W_A, C3_04920C_A, NUS1, C3_04970C_A, C3_05010C_A, C3_05020W_A, C3_05060W_A, C3_05080W_A, C3_05090C_A, C3_05110W_A, C3_05120C_A, C3_05250C_A, C3_05280C_A, C3_05290C_A, C3_05300C_A,
C3_05330C_A, C3_05360C_A, C3_05380W_A, C3_05400C_A, C3_05410W_A, RTK1, C3_05430W_A, C3_05440C_A, C3_05450C_A, C3_05510W_A, C3_05540C_A, C3_05550C_A, C3_05680W_A, C3_05750C_A, C3_05760W_A, C3_05790C_A, C3_05800W_A, C3_05820W_A, C3_05840W_A, C3_05850W_A, C3_05860C_A, C3_05880C_A, C3_05940C_A, C3_05950W_A, HAL3,
C3_05990C_A, C3_06040W_A, C3_06050C_A, C3_06110C_A, C3_06140W_A, C3_06150W_A, C3_06170C_A, C3_06240C_A, C3_06260C_A, C3_06270C_A, C3_06280W_A, C3_06290W_A, C3_06350W_A, C3_06400C_A, C3_06410C_A, C3_06420C_A, C3_06440W_A, C3_06490W_A, C3_06520C_A, C3_06530W_A, C3_06540C_A, C3_06550C_A, C3_06560W_A, C3_06600C_A, C3_06610W_A,
C3_06630W_A, C3_06640W_A, C3_06660C_A, C3_06670C_A, C3_06680C_A, C3_06690C_A, C3_06700C_A, C3_06710W_A, C3_06730W_A, C3_06740W_A, C3_06750W_A, C3_06800C_A, C3_06810W_A, TAF12, C3_06860C_A, IML3, C3_06920W_A, C3_06940W_A, C3_06950W_A, C3_06970W_A, C3_06990W_A, C3_07030C_A, C3_07050W_A, C3_07070C_A, C3_07100C_A,
C3_07120W_A, C3_07130W_A, C3_07170C_A, DRS2, C3_07240W_A, C3_07280C_A, C3_07290W_A, C3_07330W_A, C3_07350W_A, C3_07370W_A, C3_07380W_A, C3_07390C_A, C3_07430W_A, C3_07450C_A, EVP1, PRP19, C3_07490W_A, C3_07540C_A, C3_07570C_A, C3_07580W_A, C3_07590W_A, C3_07630C_A, C3_07650C_A, RAD4, C3_07670W_A,
HIR3, C3_07740W_A, C3_07760C_A, C3_07770C_A, C3_07800C_A, C3_07820W_A, C3_07850W_A, C3_07880C_A, C3_07900C_A, C4_00080C_A, C4_00190W_A, C4_00290C_A, C4_00500W_A, C4_00840W_A, C4_00860C_A, C4_00950C_A, SMF11, C4_01220C_A, C4_01240C_A, C4_01290W_A, C4_01340W_A, C4_01580C_A, C4_02150C_A, C4_02170C_A, C4_02190C_A,
C4_02200C_A, C4_02210W_A, HQD2, C4_02330C_A, C4_02340W_A, C4_02620C_A, C4_02660W_A, C4_02720C_A, C4_02740W_A, C4_02860W_A, C4_02930W_A, C4_03000C_A, C4_03160C_A, C4_03370C_A, C4_03460C_A, C4_03480C_A, C4_03600C_A, C4_03710C_A, C4_03760W_A, C4_03810W_A, C4_03960W_A, C4_04020C_A, C4_04110W_A, C4_04140W_A, C4_04190C_A,
C4_04360W_A, C4_04670C_A, C4_04750W_A, C4_04860W_A, C4_05400C_A, C4_05440C_A, SEG1, C4_05730W_A, C4_05800C_A, C4_05890W_A, C4_05900C_A, C4_05970W_A, REV1, C4_06180C_A, C4_06360C_A, C4_06470W_A, C4_06730C_A, C4_07010C_A, C4_07020C_A, C4_07040W_A, C5_00100C_A, C5_00140C_A, C5_00330C_A, C5_00390C_A, C5_00510W_A,
C5_00530W_A, UBC13, C5_00580W_A, C5_00600C_A, C5_01030W_A, C5_01200W_A, C5_01260W_A, C5_01290C_A, C5_01300C_A, C5_01420W_A, C5_01440C_A, C5_02220C_A, OPY1, C5_02500C_A, C5_02510C_A, C5_02520W_A, C5_02640W_A, C5_02680W_A, C5_02690W_A, C5_03030W_A, C5_03040W_A, C5_03430W_A, C5_03450W_A, C5_03490C_A, C5_03510C_A,
C5_03650C_A, C5_03730W_A, C5_03770C_A, C5_03870C_A, C5_03880C_A, C5_03930C_A, C5_03940C_A, C5_03960W_A, C5_04260W_A, C5_04320C_A, C5_04390C_A, C5_04470C_A, C5_04480C_A, C5_04870W_A, C5_04950C_A, C5_04960W_A, C5_04980W_A, C5_05070W_A, C5_05200C_A, C5_05210W_A, C5_05240C_A, C5_05360C_A, C5_05510C_A, C6_00380C_A, C6_00700C_A,
C6_00730W_A, GPX31, C6_00890W_A, AIP5, C6_00980C_A, C6_01400W_A, C6_01450C_A, C6_01490C_A, PMP1, C6_02020C_A, C6_02030C_A, CMI1, C6_02180W_A, C6_02200C_A, C6_02210W_A, C6_02420W_A, C6_02450W_A, C6_02550W_A, C6_02620C_A, C6_02650C_A, C6_02660C_A, C6_02790C_A, C6_02950C_A, C6_03090W_A, C6_03240W_A,
C6_03260W_A, C6_03310W_A, C6_03370W_A, C6_03590C_A, C6_03780C_A, C6_03800C_A, C6_03880W_A, C6_03960W_A, C6_04100W_A, C6_04110W_A, C6_04230W_A, C6_04300W_A, C6_04400W_A, C6_04410C_A, C6_04420W_A, C6_04470C_A, C6_04480C_A, C6_04550C_A, C7_00120W_A, C7_00260C_A, C7_00300W_A, C7_00310C_A, C7_00350C_A, C7_00580C_A, C7_00630C_A,
C7_00760C_A, C7_00790W_A, C7_00850W_A, GDA100, C7_00880C_A, C7_00920C_A, MSC3, C7_01230C_A, C7_01390W_A, C7_01430C_A, C7_01510W_A, C7_01670W_A, C7_01680C_A, C7_01700W_A, C7_02000C_A, C7_02010C_A, C7_02130W_A, C7_02140W_A, C7_02370W_A, C7_02420C_A, C7_02520W_A, C7_02850W_A, C7_02920W_A, C7_03140W_A, C7_03150W_A,
C7_03160W_A, C7_03240W_A, C7_03280C_A, C7_03460W_A, C7_03470W_A, C7_03550C_A, C7_03580C_A, C7_03680W_A, C7_03730C_A, C7_03860W_A, C7_03970C_A, C7_04060W_A, C7_04080C_A, C7_04160W_A, C7_04280C_A, CAN3, CAP1, CAS4, CAT1, CBP1, CBR1, CCC1, CCH1, CCP1, CDA2,
CDC12, CDC34, CDC53, CDC55, CDG1, CDR1, CDR11, CDR2, CDR4, CEK2, CEM1, CFL11, CHK1, CHO1, CHS2, CHS4, CHS8, CIP1, CIRT4B, CLN3, CMK1, COQ4, COQ6, COX7, CPA1,
CPA2, CPY1, CRD2, CRG1, CRP1, CRZ1, CRZ2, CR_00010C_A, CR_00090C_A, CR_00110W_A, CR_00220W_A, CR_00290W_A, CR_00310C_A, CR_00380W_A, CR_00470W_A, CR_00660W_A, CR_00750C_A, CR_01090W_A, CR_01220W_A, CR_01340W_A, CR_01440C_A, CR_01560W_A, CR_01630C_A, CR_01720W_A, BIO4,
BIO3, CR_02270C_A, CR_02300C_A, CR_02510W_A, CR_02570C_A, CR_02780W_A, CR_02800C_A, CR_02880W_A, ATG13, CR_03120W_A, CR_03190C_A, CR_03220C_A, CR_03250C_A, CR_03260W_A, VHT1, CR_03440W_A, CR_03480W_A, CR_03590C_A, CR_03670W_A, CR_03690W_A, CR_03730C_A, CR_03780C_A, CR_03860C_A, CR_04120C_A, CR_04220C_A,
CR_04280C_A, CR_04490C_A, CR_04500C_A, CR_04770C_A, CR_04820W_A, CR_04850C_A, CR_04860C_A, CR_04970C_A, CIS305, CIS304, CR_05350W_A, CR_05370W_A, CR_05440W_A, CR_05500C_A, CR_05540C_A, CR_05710C_A, CR_05750W_A, CR_05770W_A, CR_05880W_A, CR_06010W_A, CR_06020W_A, CR_06100C_A, CR_06250W_A, CR_06260W_A, CR_06270W_A,
CR_06290C_A, CR_06310W_A, CR_06430W_A, HRD1, CR_06550C_A, YBH3, CR_06620W_A, CR_06650C_A, CR_06870C_A, CR_07110C_A, CR_07140C_A, CR_07160C_A, CR_07190W_A, CR_07220C_A, CR_07250C_A, CR_07480W_A, CR_07500W_A, CR_07680C_A, CR_07780W_A, CR_07820W_A, CR_07830C_A, CR_07840C_A, CR_08080W_A, CR_08260C_A, CR_08270W_A,
CR_08310C_A, CR_08420W_A, CR_08430W_A, CR_08550W_A, CR_08650C_A, CR_08670C_A, CR_08880C_A, SLP3, CR_09010C_A, CR_09040W_A, CR_09060W_A, CR_09070C_A, CR_09100C_A, CR_09140C_A, CR_09150W_A, UBC7, CR_09350C_A, CR_09390C_A, CR_09440C_A, CR_09460C_A, CR_09500C_A, CR_09560C_A, CR_09580C_A, CR_09590W_A, CR_09610C_A,
CR_09620C_A, CR_09700W_A, CR_09750C_A, CR_09930W_A, CR_09940W_A, CR_10020C_A, CR_10310W_A, CR_10770W_A, CSC25, CSE4, CSH1, CSP1, CSP2, CSP37, CST5, CTA26, CTA4, CTM1, CTR2, CUE5, CUP1, CUP5, CUP9, CWH8, CYB2,
CYM1, CYP5, DAC1, DAL1, DAL4, DAL8, DAL9, DAP1, DBF2, DBP5, DCG1, DDC1, DDR48, DEM1, DES1, DFG16, DIE2, DLD1, DNM1, DOT5, DRE2, DUG3, DUR32, DUR35, DYN1,
ECI1, ECM14, ECM15, ECM17, ECM21, ECM22, ECM29, ECM38, ECM4, ECM42, EFH1, EHD3, END3, ERG1, ERG10, ERG11, ERG20, ERG24, ERG251, ERG26, ERG27, ERG28, ERG3, ERG4, ERG5,
ERG6, ERG7, ERG9, ERO1, ERV25, ESA1, EST3, ETR1, EXG2, EXO70, EXO84, FAA2, FAA2-1, FAA21, FAB1, FAR1, FCR1, FCR3, FCY24, FESUR1, FGR22, FGR23, FGR28, FGR38, FGR44,
FIG1, FLC1, FLO9, FMP45, FOX2, FPG1, FRE3, FRP3, FRP6, FTH1, FTR2, FUN31, FUR4, GAC2, GAD1, GAL1, GAL10, GAL7, GAT1, GCA1, GCA2, GCD2, GCN2, GCY1, GDB1,
GEA2, GEF2, GFA1, GIG1, GIT1, GIT2, GIT3, GLC3, GLG2, GLK1, GLK4, GLO3, GLT1, GLX3, GNP1, GPA2, GPH1, GPI1, GPM2, GPT1, GPX2, GRE2, GRE3, GRX1, GSL1,
GST1, GST3, GSY1, GTR1, GTT11, GTT12, GTT13, GVP36, GYP7, HAC1, HAK1, HAP31, HAP41, HAP42, HEM13, HEM14, HEX3, HGC1, HGT13, HGT18, HGT19, HGT4, HGT5, HGT6, HGT8,
HGT9, HHT1, BIO5, HNM4, HNT1, HNT2, HOL2, HOL4, HOS2, HRK1, HRR25, HRT1, HSK3, HSM3, HSP104, HSP21, HSP30, HSP70, HSP78, HST6, HUT1, HXK1, HXK2, HYU1, IFA14,
IFA4, IFE1, IFE2, IFF5, IFF6, IFF8, IFI3, IFK2, IFR1, IFU5, IHD1, IHD2, IML2, INN1, IPK2, IRE1, IRO1, IRS4, ISA1, ISA2, ISN1, IST1, ITR1, ITS1, ITS2,
JEN1, KAP120, KGD1, KIC1, KNS1, KRE1, KRE5, KRE6, KRE9, KSP1, LAG1, LAP41, LEU1, LIG4, LIP1, LIP2, LIP4, LIP7, LPG20, LPI9, LPT1, LRO1, LSP1, LYS144, LYS9,
MBP1, MCA1, MSC7, MDM34, MDR1, MDS3, MEA1, MED7, MEP1, MET1, MET13, MET15, MET3, MET6, MET8, MEU1, MHP1, MIG1, MIT1, MKK2, MMS21, MNN1, MNN22, MNN9, MNT1,
MNT2, MODF, MOH1, MPT5, MRF1, MRPL33, MRV2, MRV3, MRV4, MRV5, MRV8, MSH2, MSN4, MSO1, MSS4, MTLA1, MTLALPHA2, MUB1, MUC1, MYO5, NAG1, NAG6, NCE102, NCP1, NCR1,
NGT1, NIP100, NIT2, NPR2, NUO2, NUP159, NUP85, OBPA, OCH1, OFR1, OPI3, OPT1, OPT2, OPT3, OPT7, ORC3, ORM1, OSM1, OSM2, OST1, OXR1, OYE2, OYE32, PAM17, PBR1,
PBS2, PEP1, PEP12, PEP3, PEP8, PEX12, PEX13, PEX14, PEX17, PEX22, PEX4, PEX5, PEX8, PFK26, PGA10, PGA11, PGA13, PGA18, PGA22, PGA28, PGA31, PGA32, PGA37, PGA4, PGA41,
PGA44, PGA46, PGA49, PGA60, PGA62, PGM2, PHA2, PHB1, PHB2, PHHB, PHO114, PIN3, PIR1, PIR32, PKC1, PLB1, PLB2, PLB3, PLB5, PMA1, PMC1, PNG2, PNP1, POL1, POS5,
POT1, POX1, POX1-3, PPH21, PPS1, PPT1, PRB1, PRC2, PRC3, PRD1, PRE3, PRE9, PRM9, PRO2, PRP5, PRX1, PSA2, PSD2, PST1, PTH2, PTP2, PTP3, PUT4, PXA2, PXP2,
PYC2, QDR2, RAD50, RAD51, RAD53, RAD7, RAX1, RCT1, RDI1, RDN18, RDN58, REG1, REV3, RGD3, RHO2, RIM101, RIM11, RIM15, RIM21, RIP1, RIT1, RME1, RNA1, RNR22, RNY11,
ROT2, RPD31, RPM2, RPN4, RPR1, RPS27A, RPT2, RRD1, RSN1, RTA2, RTG1, RTT101, RUB1, RVS162, RVS167, SAC1, SAC6, SAL6, SAM50, SAP2, SAP3, SAP30, SAP8, SAP9, SAP99,
SBP1, SCL1, SCP1, SCR1, SCS7, SCT1, SCT2, SDS22, SDS24, SEC13, SEC5, SEC6, SEC7, SEC9, SEN1, SES1, SET3, SFH5, SFP1, SFT2, SGA1, SIP5, SIR2, SKN1, SLC1,
SLD1, SLF1, KER1, SLU7, SMC3, SMF3, SMI1, SMI1B, SMP2, SNF5, SNR52, SNX4, SOD1, SOD5, SOD6, SOF1, SOL1, SPO72, SSN8, SST2, SSU1, SSY1, STB3, STB5, STD1,
STE2, STE3, STF2, STP1, STP2, STP4, SUA72, SUR2, SUR7, SVF1, SWD1, TAF4, TCC1, TDH3, TEA1, TEC1, TEP1, TERT, TFC4, TFP1, TFS1, TGL99, THI13, THI4, THI6,
TIP120, TLO1, TLO16, TLO4, TLO7, TLO8, TOM6, TPD3, TPI1, TPO2, TPS1, TPS2, TPS3, TPT1, TRM12, TRY5, TRY6, TSA1, TSA1B, TUB1, TUB2, UBA1, UBA4, UBC8, UBI4,
UBP1, UCF1, UGA1, UGA2, UGA6, UGP1, ULP1, ULP3, UPC2, URK1, USO5, USO6, UTR2, VAM3, VAN1, VMA13, VMA5, VPS21, VPS22, VPS24, VPS27, VPS36, VPS70, VPS8, VTC4,
VTI1, WSC1, XYL2, YAH1, YAK1, YCG1, YCK2, YHB1, YHB5, YKE2, YKT6, YME1, YPT52, YPT53, YSA1, YTH1, ZCF1, ZCF16, ZCF18, ZCF22, ZCF25, ZCF26, ZCF31, ZCF32, ZCF38,
ZCF39, ZCF7, ZCF8, ZCF9, ZFU2, ZNC1, ZSF1, ZWF1, tR(CCU)1, tV(AAC)5

RNA-seq analysis - WT vs TF Deletion (indirect evidence; PMID 36883818). Strain SC5314. Condition: Grown in RPMI + 10% FBS for 4 h at 37°C (hypha formation inducing conditions). Transcription factor gene deletion. Genes positively regulated (1559):
AAH1, AAT22, ABP140, ABZ1, ACO2, ACP1, ACP12, ADE1, ADE12, ADE13, ADE17, ADE4, ADE5,7, ADE6, ADE8, ADK1, VIP1, AGC1, AGP2, AIP2, ALA1, ALG5, ALG7, ALO1, ALP1,
ALS5, ALS9, ANB1, ANP1, APM1, APN2, APT1, ARC1, ARC15, ARC40, ARL1, ARO10, ARO2, ARO4, ARO7, ARO8, ARO80, ARP4, ARP8, ARX1, ASC1, ASH2, ASK1, ASN1, ATP1,
ATP14, ATP16, ATP17, ATP18, ATP19, ATP2, ATP20, ATP3, ATP4, ATP7, AXL2, BAS1, BAT21, BFA1, BMT3, BNI1, BRE1, BRN1, BUB1, BUD22, BUD23, BUD31, C1_00100C_A, C1_00160C_A, C1_00210C_A,
C1_00310W_A, C1_00450C_A, C1_00540C_A, TRI1, C1_00920W_A, C1_00980W_A, C1_01010W_A, TSC13, KRP1, C1_01090C_A, C1_01150C_A, C1_01160C_A, C1_01250W_A, C1_01470W_A, C1_01490W_A, C1_01510W_A, C1_01530C_A, C1_01580W_A, C1_01590C_A, C1_01680C_A, C1_01720C_A, NRI2, C1_01860W_A, C1_01910W_A, C1_01940C_A,
C1_01950C_A, C1_02290C_A, C1_02300W_A, C1_02330C_A, C1_02370C_A, C1_02430C_A, C1_02450C_A, C1_02650W_A, C1_02720W_A, RSC2, C1_02760W_A, C1_02900C_A, C1_02960C_A, C1_02970W_A, C1_03180W_A, C1_03240W_A, C1_03280W_A, C1_03360W_A, C1_03370W_A, C1_03410W_A, C1_03440C_A, C1_03620C_A, C1_03790C_A, C1_03830C_A, C1_04040C_A,
C1_04180W_A, C1_04360C_A, C1_04370C_A, C1_04510W_A, C1_04530C_A, C1_04600C_A, C1_04620W_A, C1_04640W_A, C1_04710C_A, C1_04820C_A, C1_04840C_A, C1_04970W_A, C1_04990C_A, C1_05210C_A, C1_05220C_A, C1_05230W_A, C1_05270C_A, C1_05360C_A, C1_05420W_A, C1_05490C_A, C1_05540C_A, C1_05610W_A, C1_05630C_A, C1_05660C_A, C1_05720W_A,
RSC9, C1_05920W_A, C1_05990C_A, QCR10, C1_06070W_A, SKY1, C1_06320W_A, C1_06340W_A, C1_06470W_A, C1_06480C_A, C1_06500W_A, C1_06540C_A, C1_06590C_A, C1_06600W_A, C1_06670W_A, C1_06760C_A, C1_06800W_A, C1_06890C_A, C1_06910C_A, C1_07010W_A, C1_07040C_A, RTT102, C1_07150W_A, C1_07340W_A, C1_07360W_A,
C1_07490C_A, C1_07570C_A, C1_07790C_A, C1_07810C_A, C1_07920W_A, C1_07950C_A, C1_07960W_A, C1_08110W_A, C1_08440C_A, C1_08520C_A, C1_08700W_A, C1_08900W_A, C1_08920W_A, C1_09040C_A, C1_09210C_A, C1_09330W_A, C1_09350W_A, C1_09430W_A, C1_09610W_A, C1_09620C_A, C1_09710C_A, C1_09810W_A, C1_09820C_A, C1_09910C_A, C1_10200C_A,
C1_10250C_A, C1_10440W_A, C1_10470W_A, C1_10620W_A, C1_10690W_A, C1_10880W_A, C1_10910C_A, C1_10920W_A, C1_10950C_A, C1_10970W_A, C1_11000C_A, C1_11110C_A, C1_11140W_A, C1_11160C_A, C1_11410C_A, C1_11560C_A, C1_11740W_A, C1_11760C_A, C1_11860W_A, C1_11880W_A, C1_11900C_A, CWP419, C1_12350W_A, C1_12370W_A, C1_12440W_A,
C1_12570C_A, C1_12610W_A, C1_12680W_A, C1_12760W_A, C1_12820C_A, C1_12910W_A, C1_13010W_A, C1_13030C_A, C1_13060C_A, C1_13130C_A, C1_13370W_A, C1_13720W_A, C1_13820C_A, C1_14080W_A, C1_14090W_A, C1_14160W_A, RSC8, C1_14310W_A, C1_14320C_A, C1_14330W_A, C1_14520W_A, C2_00060C_A, C2_00090W_A, HMA1, C2_00410C_A,
RSC58, C2_00620C_A, C2_00700W_A, C2_00730C_A, RSC4, C2_00840W_A, C2_00860C_A, C2_01030W_A, C2_01050W_A, C2_01070W_A, VPS54, C2_01260W_A, NRI1, C2_01420C_A, C2_01740C_A, C2_02120W_A, C2_02170W_A, ZRC1, C2_02260W_A, C2_02270C_A, C2_02420C_A, C2_02490C_A, C2_02540W_A, C2_02580W_A, C2_02710C_A,
C2_02800W_A, C2_02870W_A, C2_03000C_A, C2_03130W_A, C2_03410W_A, C2_03450W_A, C2_03560C_A, C2_03780C_A, C2_03830W_A, C2_03900C_A, SNF6, C2_03950W_A, C2_04080W_A, C2_04120C_A, C2_04160W_A, C2_04170C_A, C2_04180C_A, CWR1, TIF33, C2_04400W_A, C2_04570W_A, C2_04780W_A, C2_04790C_A, C2_04820W_A, C2_04870C_A,
C2_05020W_A, C2_05080C_A, C2_05160C_A, C2_05270W_A, C2_05290C_A, C2_05300C_A, C2_05380W_A, C2_05410W_A, C2_05420C_A, C2_05520W_A, C2_05530C_A, C2_05670C_A, C2_05710C_A, C2_05750W_A, C2_05800C_A, C2_05840W_A, C2_05960C_A, C2_06200C_A, C2_06280C_A, C2_06440C_A, C2_06480W_A, C2_06630C_A, C2_06750C_A, C2_06780C_A, C2_06800C_A,
C2_06850W_A, C2_06920C_A, C2_06950C_A, C2_07000W_A, C2_07010W_A, C2_07030C_A, SNF12, C2_07110C_A, C2_07190C_A, C2_07200W_A, C2_07360W_A, C2_07420W_A, C2_07540W_A, C2_07550W_A, C2_07680W_A, C2_07740W_A, C2_07800W_A, C2_07910C_A, C2_07920W_A, C2_08020C_A, C2_08160C_A, C2_08180C_A, YCK22, C2_08320C_A, C2_08530C_A,
C2_08650W_A, C2_08840W_A, C2_09040W_A, C2_09100C_A, C2_09160W_A, C2_09290W_A, PPR11, RHA1, C2_09500W_A, C2_09510C_A, C2_09600C_A, C2_09610W_A, C2_09620W_A, C2_09660W_A, C2_09780C_A, C2_10010C_A, PPR7, C2_10470C_A, C2_10720C_A, C2_10730W_A, C2_10740C_A, ORC2, C2_10790C_A, C2_10810W_A, C2_10860C_A,
C3_00010C_A, SNU13, C3_05320W_A, C3_06760W_A, C4_00230W_A, C4_00250W_A, C4_00330C_A, C4_00380W_A, C4_00460C_A, C4_00660W_A, C4_00690C_A, C4_00700C_A, C4_00740W_A, C4_00750C_A, C4_00800W_A, C4_00810C_A, C4_00820W_A, C4_00880W_A, C4_00910C_A, C4_00940W_A, C4_01140C_A, C4_01230C_A, C4_01420W_A, C4_01500W_A, C4_01660W_A,
C4_01710C_A, C4_01720C_A, C4_01730C_A, C4_01840C_A, C4_02080W_A, C4_02260C_A, C4_02400C_A, C4_02430W_A, C4_02510W_A, SLX4, C4_02780W_A, C4_02850W_A, C4_02960W_A, C4_03040W_A, C4_03130W_A, C4_03140C_A, C4_03190W_A, C4_03300C_A, AIF1, C4_03410W_A, C4_03500C_A, C4_03700W_A, C4_03720C_A, C4_03730C_A, C4_03740W_A,
C4_03750C_A, C4_03780C_A, C4_03830W_A, C4_03930C_A, C4_04130W_A, C4_04240C_A, C4_04390W_A, C4_04440W_A, C4_04720W_A, C4_04810C_A, C4_04820C_A, C4_04920W_A, C4_04970C_A, C4_05010W_A, C4_05180C_A, C4_05230C_A, C4_05250W_A, C4_05260W_A, C4_05310W_A, C4_05330C_A, C4_05380C_A, C4_05630W_A, C4_05650W_A, C4_05790W_A, C4_05830W_A,
C4_05850C_A, C4_05860W_A, C4_06140C_A, C4_06170C_A, C4_06210C_A, CCJ1, C4_06680C_A, C4_06710W_A, C4_06790W_A, RVB1, C4_06840W_A, C4_06850C_A, C4_06940C_A, C4_06960W_A, C4_07080C_A, C4_07130W_A, C4_07140W_A, C4_07240W_A, C5_00030W_A, C5_00040C_A, C5_00050W_A, C5_00080C_A, C5_00130C_A, C5_00250C_A, C5_00260W_A,
C5_00280C_A, C5_00310C_A, C5_00320W_A, C5_00350C_A, C5_00400C_A, DNF2, C5_00820W_A, C5_00840W_A, C5_00850C_A, C5_01000C_A, C5_01020C_A, C5_01050C_A, C5_01110W_A, PPR4, C5_01160C_A, C5_01410C_A, C5_01430C_A, C5_01540W_A, C5_01550C_A, C5_01560C_A, C5_01610W_A, C5_01710C_A, C5_01900C_A, C5_02010C_A, C5_02040W_A,
C5_02110W_A, C5_02130W_A, C5_02280C_A, BUD32, C5_02590C_A, C5_02660C_A, C5_02730C_A, C5_02780W_A, C5_02850W_A, SPT8, C5_03100C_A, C5_03290C_A, LSM7, C5_03410C_A, C5_03460C_A, C5_03550W_A, C5_03640W_A, C5_03700C_A, C5_03800W_A, C5_03850W_A, C5_03920C_A, C5_04150C_A, C5_04340W_A, C5_04530W_A, SPT4,
C5_04710W_A, C5_04720C_A, C5_04840C_A, C5_04860C_A, C5_04910W_A, C5_04920C_A, MSS2, COR1, C5_05250C_A, C5_05270C_A, C5_05340W_A, C6_00170C_A, C6_00230W_A, C6_00290W_A, OCT1, C6_00520W_A, SME1, C6_00540W_A, C6_00550W_A, C6_00760W_A, C6_00770C_A, AEP1, C6_01040C_A, C6_01120C_A, C6_01210W_A,
C6_01220C_A, C6_01340C_A, C6_01350W_A, C6_01460C_A, C6_01550C_A, C6_01590W_A, C6_01780C_A, C6_01890C_A, C6_01980C_A, C6_02230W_A, C6_02290C_A, C6_02350C_A, C6_02370C_A, C6_02380W_A, C6_02390W_A, C6_02430W_A, C6_02460C_A, C6_02470W_A, C6_02480W_A, C6_02530C_A, C6_02690C_A, C6_02740W_A, C6_02760W_A, C6_02880W_A, C6_02900C_A,
C6_02940C_A, C6_02960W_A, C6_03130W_A, EMF1, C6_03210C_A, C6_03380W_A, C6_03390W_A, C6_03440W_A, C6_03460W_A, C6_03550C_A, C6_03730C_A, C6_04060W_A, C6_04180W_A, C6_04190C_A, C6_04250W_A, C6_04290W_A, C6_04370W_A, C6_04450W_A, C6_04510C_A, C6_04530C_A, C6_04560W_A, C7_00010C_A, C7_00040C_A, C7_00070C_A, C7_00160C_A,
C7_00200W_A, C7_00250C_A, C7_00270W_A, C7_00330C_A, C7_00380W_A, C7_00410C_A, C7_00430W_A, C7_00490C_A, C7_00500W_A, CTR9, C7_00830C_A, C7_01000C_A, C7_01020C_A, C7_01030C_A, C7_01160C_A, C7_01170C_A, C7_01210C_A, C7_01440W_A, C7_01570C_A, C7_01600W_A, C7_01610W_A, C7_01660C_A, C7_01880C_A, C7_01940C_A, C7_01950W_A,
C7_02100W_A, C7_02120C_A, C7_02340C_A, C7_02350C_A, C7_02460C_A, C7_02480W_A, C7_03000C_A, SAP190, C7_03050W_A, C7_03210W_A, C7_03270W_A, C7_03350C_A, C7_03400C_A, SDD3, C7_03620C_A, C7_03660C_A, C7_03800W_A, C7_03830C_A, C7_03840W_A, C7_03850W_A, C7_03880C_A, C7_03890C_A, C7_03990C_A, C7_04140C_A, C7_04200C_A,
CAM1, CAM1-1, CAS5, CBF1, CBK1, CCR4, CCT2, CCT3, CCT5, CCT6, CCT7, CCT8, CCW14, CDC14, CDC45, CDC47, CDC60, CDC68, CDC73, CEF3, CFL1, CFL2, CFL5, CGT1, CHO2,
CHR1, CHT2, CHT3, CIC1, CKB1, CLB4, CLC1, CNS1, COF1, COG4, COI1, COQ5, COX4, COX6, COX8, COX9, CPP1, CPR3, CRC1, CRK1, CRM1, CRN1, CR_00130C_A, NGS1, CR_00230W_A,
CR_00350W_A, CR_00490W_A, CR_00570W_A, CR_00670C_A, CR_00710C_A, CR_00810W_A, CR_00830W_A, CR_00840C_A, CR_00890C_A, CR_01300W_A, CR_01320C_A, CR_01370C_A, CR_01380W_A, CR_01410C_A, CR_01490C_A, CR_01570W_A, CR_01600C_A, PRP24, CR_01710W_A, CR_01780W_A, CR_01820W_A, CR_01950W_A, CR_02030C_A, CR_02060W_A, CR_02420W_A,
CR_02430C_A, CR_02550C_A, CR_02610C_A, CR_02680W_A, CR_02770C_A, CR_02930W_A, CR_02940C_A, MRP21, CR_03020C_A, CR_03110W_A, CR_03200C_A, CR_03310C_A, CR_03350C_A, CR_03360W_A, CR_03400W_A, CR_03430W_A, CR_03470W_A, CR_03530W_A, CR_03600C_A, CR_03740C_A, CR_03760W_A, CR_03840C_A, TAF12L, CR_03930C_A, CR_03940W_A,
CR_03950W_A, SEC63, CR_04110W_A, CR_04140W_A, CR_04160C_A, CR_04170W_A, CR_04240C_A, CR_04450C_A, CR_04560C_A, CR_04580W_A, CR_04600W_A, CR_04650W_A, INO80, CR_04750W_A, CR_05010W_A, CR_05150W_A, CR_05210W_A, CR_05310W_A, CR_05330W_A, CR_05450C_A, CR_05550C_A, CR_05640C_A, CR_05840W_A, VPS75, CR_05900W_A,
CR_05910W_A, CR_05970C_A, CR_06230W_A, CR_06330C_A, CR_06450W_A, CR_06520C_A, CR_06630W_A, CR_06680C_A, SPC97, CR_06770C_A, CR_06850C_A, CR_07020W_A, CR_07030C_A, CR_07080W_A, CR_07230W_A, CR_07310W_A, CR_07320C_A, CR_07340C_A, CR_07370W_A, SMB1, FUN30, CR_07640C_A, CR_07670W_A, DBP6, CR_07760W_A,
CR_08000C_A, CR_08130W_A, CR_08280W_A, CR_08350W_A, CR_08400C_A, CR_08440W_A, CR_08480C_A, CR_08500W_A, UBC9, CR_08580C_A, CR_08590W_A, CR_08620C_A, CR_08640C_A, CR_08930C_A, CR_08940W_A, CR_09110C_A, CR_09310W_A, CR_09510C_A, CR_09670C_A, CR_09740W_A, CR_09800C_A, CR_09830W_A, CR_09990W_A, CR_10170C_A, CR_10290C_A,
CR_10400W_A, CR_10410C_A, CR_10470C_A, CR_10530W_A, CR_10600C_A, CR_10750C_A, SMD1, CR_10830C_A, CSA1, CSI2, CSR1, CTF5, CTP1, CTR1, CUP2, CWH43, CWT1, CYS3, CYS4, CYT1, CZF1, DAD1, DAL81, DAO2, DBP2,
DBP3, DBP7, DBP8, DCC1, DCW1, DED81, DIM1, DIP2, DOT4, DOT6, DPB4, DPP2, DPS1-1, DQD1, DRG1, DRS1, DUS4, DUT1, EBP7, ECM1, ECM39, EDC3, EFB1, EFT2, EGD1,
EGD2, EIF4E, ELF1, EMP24, EMP46, EMP70, ENA2, ENA21, ENP1, ENP2, ERB1, ERD1, ERF1, ERG12, ERG13, ERP5, ERV46, ESS1, EST1, EXO1, FAD3, FAL1, FAV1, FAV2, FAV3,
FCA1, FCY21, FCY23, FEN1, FEN12, FET31, FET34, FGR24, FGR39, FGR41, FHL1, FLO8, FLU1, FMA1, FOL1, FRE10, FRE30, FRE7, FRS1, FRS2, FTR1, FUM11, FUN12, FUR1, FYV5,
GAP1, GAP4, GAP5, GAR1, GBP2, GCD11, GCD6, GCD7, GCF1, GCN1, GCN20, GCN3, GCN4, GCR3, GCS1, GCV1, GCV2, GCV3, GDS1, GDT1, GIN4, GIS2, GLC7, GLN4, GLR1,
GLY1, GNA1, GPI13, GPR1, GPX1, GRS1, GRX3, GSH2, GSP1, GUA1, GUK1, GUS1, GUT2, GYP2, GZF3, HAM1, HAP43, HAP5, HAS1, HAT1, HCA4, HDA1, HEM2, HFL1, HGH1,
HGT10, HGT7, HHF1, HHF22, HHO1, HHT2, HHT21, HIS1, HIS4, HIS5, HIS7, HMG1, HMO1, HMT1, HOG1, HOM2, HOM3, HOM6, HPT1, HSP12, HSP60, HSP90, HST1, HST3, HSX11,
HTA2, HTS1, HYR1, HYR3, IDH1, IDH2, IDP1, IFF11, IFM1, IFR2, ILS1, ILV1, ILV6, IMH3, IMP4, JIP5, KAR2, KAR3, KCH1, KEM1, KGD2, KIS1, KRE30, KRR1, KSR1,
KTI11, KTI12, LCB2, LEA1, LEU3, LEU4, LHP1, LPD1, LRG1, LSC1, LSC2, LSM6, LTV1, LYS12, LYS143, LYS2, LYS22, LYS4, MAC1, MAE1, MAK16, MAK5, MAS2, MBF1, MCD1,
MCD4, MCI4, MCM1, MCM2, MCR1, MDH1-1, MDJ2, MDL1, MDL2, MDN1, MED17, MED21, MED4, MEF2, MES1, MET16, MET2, MET28, MEX67, MFALPHA, MGE1, MIA40, MIR1, MIS11, MIS12,
MLC1, MLP1, MMD1, MNN10, MNN11, MNN2, MNN26, MNN4, MPP10, C5_01700W_A, MPS1, MRP17, MRP2, MRP20, MRP7, MRPL10, MRPL27, MRPL3, MRPL37, MRPL40, MRPL8, MRPS9, MRS2, MRS4, MRS7,
MRT4, MSB2, MSF1, MSH3, MSI3, MSM1, MSS116, MSS51, MST1, MSU1, MSW1, MTG1, MTG2, MTM1, MTR10, MTR2, MTS1, MUM2, MUP1, NAG3, NAM2, NAM7, NAN1, NAT2, NCB2,
NCS2, NDT80, NEP1, NGG1, NHP2, NHP6A, NIK1, NIP1, NIP7, NMA111, NMD3, NMD5, NOC2, NOC4, NOG2, NOP1, NOP10, NOP15, NOP4, NOP5, NOP6, NOP8, NOT3, NOT5, NPL3,
NPL6, NRG1, NRM1, NRP1, NSA1, NTF2, NUC2, NUP, NUP188, NUP49, NUP84, OPY2, PAM18, PAN3, PAN6, PAP1, PAPALPHA, PBP2, PCL1, PCL7, PDB1, PDC2, PDE2, PDR17, PEL1,
PES1, PET127, PET9, PGA1, PGA14, PGA23, PGA25, PGA38, PGA53, PGA56, PGA6, PGA61, PHO13, PHO4, PHO81, PHO87, PHO88, PHO89, PHR1, PIF1, PIM1, PIN4, PKH3, PMI1, PMR1,
PMT1, PMT4, PMT5, PMT6, POB3, POL5, POL93, POM152, POP2, POP3, POP4, PPG1, PRA1, PRE1, PRO1, PRO3, PRP8, PRS, PRS1, PRS5, PRT1, PRY1, PSF2, PSO2, PTC2,
PTC7, PTC8, PUS4, PUS7, PUT2, PWP1, PWP2, PZF1, QCR2, QCR7, QCR8, QCR9, RAD23, RAD52, RAT1, RBE1, RBF1, RBP1, RBR1, RBT4, RCH1, RCK2, RCL1, REI1, RET2,
REX2, REX3, RFC2, RFC4, RIA1, RIB3, RIB4, RIM1, RIM2, RIX7, RLI1, RLP24, RMS1, RMT2, RNH1, RNH35, RNR3, ROT1, RPA12, RPA135, RPA190, RPA34, RPB11, RPB4, RPB7,
RPB8, RPC11, RPC19, RPC31, RPC40, RPC53, RPF1, RPF2, RPG1A, RPL10, RPL10A, RPL11, RPL13, RPL14, RPL15A, RPL16A, RPL17B, RPL18, RPL2, RPL20B, RPL21A, RPL23A, RPL24A, RPL25, RPL27A,
RPL28, RPL29, RPL3, RPL30, RPL32, RPL37B, RPL38, RPL39, RPL40B, RPL42, RPL43A, RPL4B, RPL5, RPL6, RPL7, RPL82, RPL9B, RPO21, RPO26, RPO41, RPP0, RPP1A, RPP1B, RPP2A, RPP2B,
RPR2, RPS1, RPS10, RPS12, RPS13, RPS14B, RPS16A, RPS17B, RPS18, RPS19A, RPS20, RPS21, RPS21B, RPS22A, RPS23A, RPS25B, RPS26A, RPS27, RPS28B, RPS3, RPS30, RPS42, RPS4A, RPS5, RPS6A,
RPS7A, RPS8A, RPS9B, RRN3, RRP15, RRP42, RRP6, RRP8, RRP9, RRS1, RSM22, RTG3, RVB2, RXT3, SAC3, SAM2, SAM4, SAM51, SAP4, SAP6, SAS10, SAS3, SCH9, SCW11, SDA1,
SDH4, SEC21, SEC34, SEC62, SEF1, SER1, SER2, SET2, SET6, SFL1, SFL2, SGD1, SGO1, SHE9, SHM1, SHM2, SIK1, SIM1, SIN3, SIT1, SIT4, SKI2, SKI3, SKN7, SKO1,
SLP2, SMC4, SMC5, SMM1, SMP3, SMX4, SNF2, SNO1, SNP3, SNU114, SNZ1, SOD2, SOD3, SOL3, SOU1, SPA2, SPB1, SPB4, SPC19, SPC2, SPC98, SPE1, SPE2, SPE3, SPF1,
SPL1, SPO75, SPT20, SPT6, SPT7, SRP101, SRP40, SRP54, SSA2, SSB1, SSC1, SSF1, SSH1, SSU81, SSZ1, STE24, STT3, SUB2, SUI2, SUI3, SUN41, SUP35, SUV3, SWD2, SWE1,
SWI1, SWI4, SWI6, SWR1, TAF14, TBF1, TCP1, TEF1, TEF2, THG1, THR1, THR4, THS1, TIF, TIF11, TIF3, TIF34, TIF35, TIF4631, TIF5, TIM10, TIM12, TIM13, TIM17, TIM21,
TIM23, TIM50, TIM54, TIM9, TMA19, TOM20, TOM22, TOM40, TOM7, TOM70, TOP1, TOP2, TOS4, TPK1, TPO3, TPO4, TPO5, TRA1, TRM1, TRM9, TRP2, TRP3, TRP4, TRP5, TRP99,
TRR1, TSR1, TSR2, TUB4, TUF1, TUP1, TYS1, UBA2, UBC4, UBI3, UGA11, URA1, URA2, URA4, URA5, URA6, URA7, URE2, UTP13, UTP15, UTP18, UTP21, UTP22, UTP5, VAS1,
VID21, VMA10, VMA11, VRG4, WBP1, WHI3, WOR1, WOR2, WRS1, XOG1, XUT1, YBN5, YDJ1, YHB4, YHM1, YHM2, YMC1, YML6, YMX6, YNK1, YOR1, YOX1, YPD1, YTM1, YVH1,
YWP1, ZCF17, ZCF20, ZCF21, ZPR1, ZRT101, ZRT2, ZUO1, tR(UCU)4
